# Pinocembrin
KEGG compound C09827
Also called: 5,7-Dihydroxyflavanone

## Properties
Formula: C15H12O4
Exact mass: 256.0736
Mol weight: 256.25

## Reactions
Pinocembrin chalcone <=> Pinocembrin (R07990, EC 5.5.1.6)
Pinocembrin + 2-Oxoglutarate + Oxygen <=> Pinobanksin + Succinate + CO2 (R07993, EC 1.14.11.9)
Pinocembrin <=> Pinostrobin (R08029)
Pinocembrin + 2-Oxoglutarate + Oxygen <=> Chrysin + Succinate + CO2 + H2O (R08081, EC 1.14.20.5)

## Pathways
Flavonoid biosynthesis (map00941)

## Classification
Lipids > PK  Polyketides > PK12 Flavonoids > PK1214 Flavanones
Phytochemical compounds > Flavonoids > Flavonoids > Flavanones
Secondary metabolites in pathway maps [br08011.html] > Biosynthetic pathways and modules of secondary metabolites

## Cross-references
CAS: 480-39-7
PubChem: 12015
LIPIDMAPS: LMPK12140214
KNApSAcK: C00000992
PDB-CCD: KML[PDBj]
NIKKAJI: J12.347A
